Organism: Homo sapiens
Source: DisGeNet, disease

Members (5):
1. CTLA4, FCGR3B, HLA-DPB1, PRTN3, PTPN22

Category: Granulomatosis with polyangiitis